Reaction: NADPH + Methyl-1,4-benzoquinone <-> NADP+ + Methylhydroquinone (SABIO-RK)

Cavia porcellus: carbonyl reductase (NADPH) (EC 1.1.1.184). Source: Purification and characterization of a novel pyrazole-sensitive carbonyl reductase in guinea pig lung (PMID 6753749).
  NADPH + Methyl-1,4-benzoquinone => Methylhydroquinone + NADP+; tissue lung; rate law Michaelis-Menten; pH 6, 25 °C; concentration(NADPH) 8e-05 M, Vmax 0.0001785 katal g^-1, Km(Methyl-1,4-benzoquinone) 1.2e-05 M
Escherichia coli: NAD(P)H dehydrogenase (quinone) (EC 1.6.5.2), qorB (P39315). Source: Crystal structure of a new type of NADPH-dependent quinone oxidoreductase (QOR2) from Escherichia coli (PMID 18455185).
  NADPH + Methyl-1,4-benzoquinone => NADP+ + Methylhydroquinone; rate law Michaelis-Menten; recombinant; pH 7.5; concentration(unknown compound) 1.35e-08 M, kcat 34.2 ± 1.3 s^-1, concentration(NADPH) 0.0001 M, kcat/Km(Methyl-1,4-benzoquinone) 5.22e+05 ± 9000 M^-1 s^-1, Km(Methyl-1,4-benzoquinone) 6.56e-05 ± 3.5e-06 M
  NADPH + Methyl-1,4-benzoquinone => Methylhydroquinone + NADP+
  Methyl-1,4-benzoquinone + NADPH => Methylhydroquinone + NADP+
  NADPH + Methyl-1,4-benzoquinone => NADP+ + Methylhydroquinone
  NADPH + Methyl-1,4-benzoquinone => Methylhydroquinone + NADP+; rate law Michaelis-Menten; recombinant; pH 7.5; Km(NADPH) 1.8e-05 ± 4e-07 M, concentration(unknown compound) 1.35e-08 M
  Methyl-1,4-benzoquinone + NADPH => NADP+ + Methylhydroquinone
Homo sapiens: With NAD(+) or NADP(+) as acceptor (EC 1.1.1), CBR4 (Q8N4T8). Source: Human carbonyl reductase 4 is a mitochondrial NADPH-dependent quinone reductase (PMID 19000905).
  NADPH + Methyl-1,4-benzoquinone => NADP+ + Methylhydroquinone; tissue liver; recombinant; pH 7.4, 25 °C; Km(Methyl-1,4-benzoquinone) 6.5e-06 M, kcat 0.2583 s^-1, concentration(NADPH) 0.0001 M, kcat/Km(Methyl-1,4-benzoquinone) 4e+04 M^-1 s^-1
Rattus norvegicus: thioredoxin-disulfide reductase (EC 1.8.1.9), Txnrd1 (O89049). Source: Interactions of quinones with thioredoxin reductase: a challenge to the antioxidant role of the mammalian selenoprotein (PMID 14604985).
  H+ + Methyl-1,4-benzoquinone + NADPH => NADP+ + Methylhydroquinone; rate law Ping Pong; recombinant; pH 7, 25 °C; concentration(Methyl-1,4-benzoquinone) 0 to 5e-05 M, kcat 2.8 ± 0.3 s^-1, kcat/Km(Methyl-1,4-benzoquinone) 7e+04 ± 1e+04 M^-1 s^-1